Organism: Bacillus anthracis

Sub-pathway: chorismate from D-erythrose 4-phosphate and phosphoenolpyruvate
Step 2 of 7: 3-dehydroquinate synthase, gene aroB (BA_1538), UniProt Q81SV6, EC 4.2.3.4
  7-phospho-2-dehydro-3-deoxy-D-arabino-heptonate = 3-dehydroquinate + phosphate [RHEA:21968]
  Cofactors: NAD(+), Co(2+), Zn(2+)
  Location: Cytoplasm
  Function: Catalyzes the conversion of 3-deoxy-D-arabino-heptulosonate 7-phosphate (DAHP) to dehydroquinate (DHQ).
  Evidence for the pathway: by sequence model
Step 3 of 7: 3-dehydroquinate dehydratase, gene aroQ (BA_4423), UniProt Q81M32, EC 4.2.1.10
  3-dehydroquinate = 3-dehydroshikimate + H2O [RHEA:21096]
  Evidence for the pathway: by sequence model
Step 6 of 7: 3-phosphoshikimate 1-carboxyvinyltransferase, gene aroA (BA_2953), UniProt Q81P64, EC 2.5.1.19
  3-phosphoshikimate + phosphoenolpyruvate => 5-O-(1-carboxyvinyl)-3-phosphoshikimate + phosphate [RHEA:21256]
  Location: Cytoplasm
  Evidence for the pathway: by sequence model
Step 7 of 7: Chorismate synthase 1, gene aroC1 (BA_2956), UniProt Q81P61, EC 4.2.3.5
  5-O-(1-carboxyvinyl)-3-phosphoshikimate = chorismate + phosphate [RHEA:21020]
  Cofactors: FMNH2
  Function: Catalyzes the anti-1,4-elimination of the C-3 phosphate and the C-6 proR hydrogen from 5-enolpyruvylshikimate-3-phosphate (EPSP) to yield chorismate, which is the branch point compound that serves as the starting substrate for the three terminal pathways of aromatic amino acid biosynthesis. This reaction introduces a second double bond into the aromatic ring system.
  Evidence for the pathway: by sequence model
Step 7 of 7: Chorismate synthase 2, gene aroC2 (BA_1537), UniProt Q81SV7, EC 4.2.3.5
  5-O-(1-carboxyvinyl)-3-phosphoshikimate = chorismate + phosphate [RHEA:21020]
  Cofactors: FMNH2
  Function: Catalyzes the anti-1,4-elimination of the C-3 phosphate and the C-6 proR hydrogen from 5-enolpyruvylshikimate-3-phosphate (EPSP) to yield chorismate, which is the branch point compound that serves as the starting substrate for the three terminal pathways of aromatic amino acid biosynthesis. This reaction introduces a second double bond into the aromatic ring system.
  Evidence for the pathway: by sequence model

Pathway: chorismate biosynthesis (metabolic intermediate biosynthesis) in Bacillus anthracis.
